Hemopoietic cell survival is regulated by exogenous concentrations of GM-CSF
The granulocyte-macrophage colony-stimulating factor receptor: linking its structure to cell signaling and its role in disease. Timothy R. Hercus, et al. Blood. 2009 Aug 13;114(7):1289-1298. PMC2727416, F7

Hemopoietic cell survival is regulated by exogenous concentrations of GM-CSF. The selective activation of the Ser585/14-3-3/PI-3 kinase survival-only pathway is triggered by low pM concentrations of GM-CSF (left). The alternative survival and proliferation pathway triggered by higher concentrations of GM-CSF is dependent on the dodecamer assembly and involves the Jak/STAT, Ras/mitogen-activated protein kinase, and PI-3 kinase pathways (right). The key receptor-proximal events that initiate these signaling pathways are the mutually exclusive phosphorylation of Ser585 and of Tyr577 of βc.
